PFKFB1: pathway-derived functional interactions
Reactome functional interaction network. Organism: Homo sapiens.

PFKFB1 is acted on by [catalysis] PPP2R5D, PRKACA, PRKACB, PRKACG.
PFKFB1 is acted on by [expression control] HIF1A, NFIC.